A lipid-related gene of Macaca mulatta (LIPID MAPS Proteome Database).

KEGG pathways: Phagosome; PPAR signaling pathway
GO function: carbohydrate binding (IEA); low-density lipoprotein receptor activity (IEA)
GO component: extracellular vesicular exosome (IEA); nucleus (IEA); plasma membrane (IEA); receptor complex (IEA)
Domains: C-type_lectin; C-type_lectin-like; C-type_lectin_fold

Together, these records describe OLR1, oxidized low density lipoprotein (lectin-like) receptor 1 (Macaca mulatta).